REV1 and DNA polymerase zeta in DNA interstrand crosslink repair
REV1 and DNA polymerase zeta in DNA interstrand crosslink repair. Shilpy Sharma, et al. Environ Mol Mutagen. ;53(9):725-740. PMC5543726, F2

Nonproliferating cells are capable of removing ICLs in a manner that is independent of DNA replication. Depending upon the type of ICL or whether the ICL has interfered with RNA transcription, the XPC/HR23B (global genome NER) or CSB (transcription-coupled NER) protein recognizes the lesion and stimulates ‘unhooking’ by the XPF-ERCC1 endonuclease. A single stranded DNA gap is formed that attracts Replication Protein A (RPA) which in turn promotes RAD18/RAD6-dependent monoubiquitination of PCNA. Monoubiquitinated PCNA recruits REV1/Polζ and/or Polκ to the site where they perform TLS opposite the unhooked lesion, the latter presumably removed by a second set of NER reactions to return the DNA duplex to its original state. If the lesion is not removed in G1 (left panel), convergence of DNA polymerases on an unrepaired ICL during DNA replication initiates the Fanconi anemaia (FA) pathway involving detection of the ICL by the FA core complex followed by ubiquitination of the FANCD2/FANCI heterodimer in the late S/G2 phase of the cell cycle (right panel). Ubiquitinated FANCD2/FANCDI promotes excision or ‘unhooking’ of the ICL by structure-dependent endonucleases and likely promotes TLS opposite the ‘unhooked’ ICL in preparation for homologous recombination (HR). MUS81-EME1, SNM1A, FAN1, XPF-ERCC1 and SLX1-SLX4 are structure specific endonucleases thought to be involved in unhooking the ICL, generating ICL-associated double strand breaks (DSBs) and nucleolytic processing of the ICL during repair. SLX4 has also been shown to be an endonuclease scaffold protein and mutations in the SLX4 gene cause Fanconi anemia. FAAP20 interacts with the FA core complex and directly binds to REV1. The mismatch repair protein MSH2 is implicated in ICL repair through an unknown mechanism. The FA pathway and REV1/Polζ can promote HR repair of a direct DSB. We speculate that REV1 and Polζ are not only involved in TLS across the ‘unhooked ICL’ but also perform DNA synthesis during HR repair when the template is incompatible for normal replicative DNA polymerases.

Automatic matches of the figure's words to Homo sapiens gene names (unchecked): XPC, FAN1, FANCD2, FANCI, MUS81, EME1, SLX4, FAAP20, REV1, MSH2, PCNA, RAD18, POLK
